Candidate Homo sapiens genes, from OCR of the figure and alias matching: IRF6, TLR4, MYD88, NFKB1, MCL1, IL6, TNF, IL1A, IL1B, CASP3, CASP7

Caption: A visual representation of how Jinhua Qinggan granules (JHQG) mitigate acute lung injury (ALI) induced by lipopolysaccharide (LPS) in mice. LPS triggers inflammatory responses through the TLR4/MyD88/NF-κB pathway, leading to excessive production of proinflammatory cytokines (such as TNF-α, IL-1β, and IL-6) and subsequent tissue damage. Furthermore, the activated NF-κB enhances the presence of anti-apoptotic proteins Mcl-1 and Bcl-xL, while inhibiting the activity of caspase 3/7, ultimately prolonging the survival of neutrophils. In contrast, treatment with JHQG suppresses the TLR4/MyD88/NF-κB pathway and facilitates neutrophil apoptosis by reducing Mcl-1 and Bcl-xL and activating caspase 3/7. This demonstrates the protective effect of JHQG in ALI. Bcl-xL: B-cell lymphoma-extra-large; NF-κB: Nuclear factor-κB; IL: Interleukin; TNFα: Tumor necrosis factor α; MyD88: Myeloid differentiation primary response gene 88; TLR: Tol-like receptor; Mcl-1: Myeloid leukemia 1 (Recreated based on Zhu et al. [162])
Paper: The Role of the Nuclear Factor-Kappa B (NF-κB) Pathway in SARS-CoV-2 Infection. Periyanaina Kesika, et al. Pathogens. 2024 Feb;13(2). PMC10892479, F6
Pathway figure: Visual representation of how Jinhua Qinggan granules (JHQG) mitigate acute lung injury (ALI) induced by lipopolysaccharide (LPS) in mice
